Pathway figure: AgRP/POMC signalling in regulating feeding behaviour
Paper: Hypothalamic regulation of sepsis-associated anorexia: cytokine and hormonal signalling through AgRP/POMC circuits. Wanting Zhu, et al. EMBO Mol Med. 2026 May;18(5). PMC13179345, F4
Possible Homo sapiens genes, matched automatically to the figure's text: CAMKK2, CAMK1D, AGRP, MC4R, TRPC5, ARC, STAT3, POMC, JAK2, NPY, UCP2, FOXO1

Caption: AgRP/NPY neurons: Ghrelin binds to GHSR1a, leading to an increase in intracellular Ca²⁺ and activation of multiple signalling pathways. One possible pathway involves Ca²⁺ → CaMKK2 → AMPK, which inhibits ACC and increases CPT1 activity. CPT1 has two relevant isoforms: CPT1A, which facilitates the transport of long-chain fatty acids into mitochondria for β-oxidation, promoting ROS production and subsequently activating UCP2, and CPT1C, which enhances ceramide signalling. These signalling events increase the activity of the transcription factors pCREB, FOXO1 and BSX1, leading to elevated AgRP and NPY mRNA expression and ultimately stimulating food intake. Ca²⁺ can also signal via CaMKK → CaMK1D → pCREB, further enhancing AgRP/NPY transcription. Additionally, ghrelin activates mTORC1 → S6K1 → pCREB, reinforcing AgRP/NPY upregulation. These pathways collectively increase AgRP/NPY neuronal activity and promote feeding. Leptin suppress AgRP/NPY neuronal activation. Activated AgRP neurons release AgRP and GABA, which enhance hunger. POMC neurons: Leptin binds to LepRb and activates JAK2 → STAT3, increasing POMC mRNA expression. The GLP-1RA liraglutide activates POMC neurons via TrpC5 channels, while Ex-4c signals through the AC → cAMP → PKA pathway. This signalling closes KATP channels, depolarises POMC neurons. Activated POMC neurons release α-MSH and CART, which act on MC3/MC4 receptors to induce satiety. AgRP agouti-related peptide, NPY neuropeptide Y, GHSR1a growth hormone secretagogue receptor type 1a, Ca2+ calcium ion, CaMKK2 calcium/calmodulin-dependent protein kinase kinase 2, AMPK AMP-activated protein kinase, ACC acetyl-CoA carboxylase, CPT1 carnitine palmitoyltransferase 1, ROS reactive oxygen species, UCP2 uncoupling protein 2, pCREB phosphorylated cAMP response element-binding protein, FOXO1 forkhead box protein O1, BSX1 brain-specific homeobox protein 1, CaMK1D calcium/calmodulin-dependent protein kinase 1D, mTORC1 mechanistic target of rapamycin complex 1, S6K1 ribosomal protein S6 kinase beta-1, POMC pro-opiomelanocortin, LepRb leptin receptor long isoform b, JAK2 janus kinase 2, STAT3 signal transducer and activator of transcription 3, TrpC5 transient receptor potential canonical channel 5, GLP-1RA glucagon-like peptide-1 receptor agonist, Ex-4c exendin-4(1-32)-K-capric acid, AC adenylyl cyclase, cAMP cyclic adenosine monophosphate, PKA protein kinase A – Arrows indicate activation, and perpendicular bars indicate inhibition. Created in BioRender. https://BioRender.com/cyw56s4
